N-glycolyl-alpha-neuraminate (cpd47811) in ModelSEED biochemistry

formula C11H18NO10, charge -1, mass 324.264; SMILES O=C(CO)N[C@H]1[C@H]([C@H](O)[C@H](O)CO)O[C@@](O)(C(=O)[O-])C[C@@H]1O; InChIKey FDJKUWYYUZCUJX-VTERZIIISA-M

Synonyms: N--glycolyl-alpha-neuraminic acid; N-glycoloyl-alpha-neuraminate

MetaCyc CPD-24745

Consumed in:
- N-glycolyl-alpha-neuraminate <=> N-glycolyl-beta-neuraminate (rxn58722)
- N-glycolyl-alpha-neuraminate <=> aldehydo-N-glycolylneuraminate (rxn59745)